MNXR203126: reaction in the MetaNetX namespace

Reaction: nitrite (MNXM107) + 1,2-dinitroglycerol (MNXM731730) + NAD(+) (MNXM8) = NADH (MNXM10) + nitroglycerin (MNXM12469)
Mass and charge balanced.
Compounds:
- nitrite (MNXM107; chebi:16301), NO2, charge -1, SMILES O=N[O-]
- 1,2-dinitroglycerol (MNXM731730; metacycM:CPD-144), C3H6N2O7, charge 0, SMILES O=[N+]([O-])OC[C@H](CO)O[N+](=O)[O-]
- NAD(+) (MNXM8; chebi:57540), C21H26N7O14P2, charge -1, SMILES NC(=O)C1=CC=C[N+]([C@@H]2O[C@H](COP(=O)([O-])OP(=O)([O-])OC[C@H]3O[C@@H](N4C=NC5=C4N=CN=C5N)[C@H](O)[C@@H]3O)[C@@H](O)[C@H]2O)=C1
- NADH (MNXM10; chebi:57945), C21H27N7O14P2, charge -2, SMILES NC(=O)C1=CN([C@@H]2O[C@H](COP(=O)([O-])OP(=O)([O-])OC[C@H]3O[C@@H](N4C=NC5=C4N=CN=C5N)[C@H](O)[C@@H]3O)[C@@H](O)[C@H]2O)C=CC1
- nitroglycerin (MNXM12469; chebi:28787), C3H5N3O9, charge 0, SMILES O=[N+]([O-])OCC(CO[N+](=O)[O-])O[N+](=O)[O-]

The same reaction in each source database:
- Rhea 80159: nitroglycerin + NADH = 1,2-dinitroglycerol + nitrite + NAD(+)
